Regulon: LexA regulon
Organism: Bordetella avium 197N
Source: RegPrecise 3
Regulator type: Transcription factor
Regulation mode: repressor
Size: 12 genes in 7 operons
Method: comparative genomics reconstruction; positions are relative to the first gene's start codon
Biological process: SOS response
Effector: DNA damage
Regulator family: LexA
Regulator locus tag: BAV1503
Regulog: LexA - Alcaligenaceae

Regulated operons:
Operon uvrA-pabB-pabC
  Site: TACTGTTTATCTATACAGCA at -134 (score 5.8)
  uvrA (BAV2808): Excinuclease ABC subunit A
  pabB (BAV2809): Para-aminobenzoate synthase, aminase component (EC 2.6.1.85)
  pabC (BAV2810): Aminodeoxychorismate lyase (EC 4.1.3.38)
Operon dinB
  Site: TACCGTATATTTATCCAGTA at -44 (score 5.9)
  dinB (BAV2034): DNA polymerase IV (EC 2.7.7.7)
Operon recA-recX
  Site: TACTGTTTGTTTGTACAGTA at -172 (score 5.8)
  recA (BAV2309): Recombinase A
  recX (BAV2308): Regulatory protein RecX
Operon uvrD
  Site: GTCTGTATATATATACAGTG at -27 (score 5.7)
  uvrD (BAV2545): ATP-dependent DNA helicase II
Operon imuA-imuB-dnaE2
  Site: TACTGTATATTCATACAGTA at -39 (score 6.4)
  imuA (BAV2027): Predicted RecA/RadA recombinase
  imuB (BAV2028): DNA polymerase-like protein PA0670
  dnaE2 (BAV2029): DNA polymerase III alpha subunit (EC 2.7.7.7)
Operon lexA
  Site: CGCTGTATATACATACAGTC at -62 (score 5.5)
  lexA (BAV1503): SOS-response repressor and protease LexA (EC 3.4.21.88)
Operon PF4055
  Site: TACTGTGTTTTTGTACAGTA at -28 (score 5.7)
  PF4055 (BAV1370): DNA repair photolyase
